p130*/E2F4/DP2*/_br_Sin3B/HDAC1/SUV39H1 (DP2*:E2F4:HDAC1:SIN3B:SUV39H1:p130*__pho)
Signalling relations curated in SPIKE. Organism: Homo sapiens.
Generated from Curie s690. Matched to complex s691 DP2*:E2F4:HDAC1:SIN3B:SUV39H1:p130*

- Complex with members: SUV39H1, HDAC1, E2F4, RBL2, TFDP2, SIN3B
- Upstream: cyclin D1*/CDK4/CDKN1B activates (+) p130*/E2F4/DP2*/_br_Sin3B/HDAC1/SUV39H1. PMID: 12006580 Generated from Curie catalysis re289_c_s725 and reaction (re289) [Calzone 2008, PMID 18319725]
- Upstream: cyclin D1*/CDK6/CDKN1A activates (+) p130*/E2F4/DP2*/_br_Sin3B/HDAC1/SUV39H1. PMID: 12006580 Generated from Curie catalysis re289_c_s776 and reaction (re289) [Calzone 2008, PMID 18319725]
- Upstream: cyclin D1*/CDK4/CDKN1A activates (+) p130*/E2F4/DP2*/_br_Sin3B/HDAC1/SUV39H1. PMID: 12006580 Generated from Curie catalysis re289_c_s781 and reaction (re289) [Calzone 2008, PMID 18319725]
- Upstream: cyclin D1*/CDK6/CDKN1B activates (+) p130*/E2F4/DP2*/_br_Sin3B/HDAC1/SUV39H1. PMID: 12006580 Generated from Curie catalysis re289_c_s724 and reaction (re289) [Calzone 2008, PMID 18319725]
- Upstream: CycE-Cdk2 activates (+) p130*/E2F4/DP2*/_br_Sin3B/HDAC1/SUV39H1, acting on SUV39H1. PMID: 12006580 Generated from Curie catalysis re289_c_s723 and reaction () [Calzone 2008, PMID 18319725]